Reaction: 3-Ethylcatechol + O2 <-> 2-Hydroxy-6-oxo-octa-2,4-dienoate (SABIO-RK)

Cupriavidus necator: 3-carboxyethylcatechol 2,3-dioxygenase (EC 1.13.11.16).
  - O2 + 3-Ethylcatechol => 2-Hydroxy-6-oxo-octa-2,4-dienoate; rate law Michaelis-Menten; recombinant; pH 8, 20 °C; Km(3-Ethylcatechol) 5.9e-05 M, concentration(3-Ethylcatechol) 1.18e-05 to 0.000295 M
Escherichia coli: 3-carboxyethylcatechol 2,3-dioxygenase (EC 1.13.11.16).
  - 3-Ethylcatechol + O2 => 2-Hydroxy-6-oxo-octa-2,4-dienoate; rate law Michaelis-Menten; pH 8, 20 °C; Km(3-Ethylcatechol) 0.000185 M, concentration(3-Ethylcatechol) 3.7e-05 to 0.000925 M